Caption: Theoretical Perspectives on the Association between SNS Use and Fertility Risk Perception. This conceptual model illustrates how SNS use intensity is associated with Fertility Risk Perception via the sequential mediation of SNS Body Comparisons and Negative Physical Self (NPS), grounding the mechanism in Beck’s Risk Society Theory. The figure further illustrates how these constructs can be interpreted through the lenses of Embodied Cognition and The Affect Heuristic to understand the potency of NPS, and places the entire pathway within the Theory of Planned Behavior (TPB), showing how the psychological constructs lead to Fertility Intention through Attitudes, Subjective Norms, and Perceived Behavioral Control
Paper: The ‘amplifier’ of fertility risk perception in a social network environment: the chain-mediated effects of body image comparison and negative physical self. Xuemeng Zhang, et al. BMC Psychol. 2026;14(NA). PMC13036925, F2
Pathway figure: Theoretical Perspectives on the Association between SNS Use and Fertility Risk Perception
